Receptor: Pcdha1
Organism: Mus musculus

Ligands in cell-cell communication lists:
1. Pcdha1: listed by CellChatDB v2; PCDH signalling; cell-cell contact; PMID 35253643, 32694982
2. Pcdhgb1: listed by NicheNet v1; predicted